Organism: Pyropia yezoensis (Susabi-nori) (Porphyra yezoensis)

Sub-pathway: N(2)-acetyl-L-ornithine from L-glutamate
Step 2 of 4: Acetylglutamate kinase, gene argB, UniProt Q1XDF8, EC 2.7.2.8
  N-acetyl-L-glutamate + ATP = N-acetyl-L-glutamyl 5-phosphate + ADP [RHEA:14629]
  Location: Plastid, chloroplast
  Evidence for the pathway: by sequence model

Sub-pathway: carbamoyl phosphate from bicarbonate
Step 1 of 1: Carbamoyl phosphate synthase small chain, gene carA, UniProt Q1XDT6, EC 6.3.5.5
  hydrogencarbonate + L-glutamine + 2 ATP + H2O = carbamoyl phosphate + L-glutamate + 2 ADP + phosphate + 2 H(+) [RHEA:18633]
  L-glutamine + H2O = L-glutamate + NH4(+) [RHEA:15889]
  Location: Plastid, chloroplast
  Function: Small subunit of the glutamine-dependent carbamoyl phosphate synthetase (CPSase). CPSase catalyzes the formation of carbamoyl phosphate from the ammonia moiety of glutamine, carbonate, and phosphate donated by ATP, constituting the first step of 2 biosynthetic pathways, one leading to arginine and/or urea and the other to pyrimidine nucleotides. The small subunit (glutamine amidotransferase) binds and cleaves glutamine to supply the large subunit with the substrate ammonia.
  Evidence for the pathway: by sequence model

Pathway: L-arginine biosynthesis (amino-acid biosynthesis) in Pyropia yezoensis (Susabi-nori) (Porphyra yezoensis).
